Regulon: Glycine regulon
Organism: Silicibacter TM1040
Source: RegPrecise 3
Regulator type: RNA regulatory element
Size: 3 genes in 1 operons
Method: comparative genomics reconstruction; positions are relative to the first gene's start codon
Biological process: Glycine metabolism
Effector: Glycine
Regulator family: RF00504
Regulog: Glycine - Rhodobacterales

Regulated operons:
Operon gcvT-gcvH-gcvP
  Element: GCCGCAGCACATGGG... at -293 (score 42.6); GCGTAACTACTCTGG... at -191 (score 48)
  gcvT (TM1040_2393): Aminomethyltransferase (glycine cleavage system T protein) (EC 2.1.2.10)
  gcvH (TM1040_2392): Glycine cleavage system H protein
  gcvP (TM1040_2391): Glycine dehydrogenase [decarboxylating] (glycine cleavage system P protein) (EC 1.4.4.2)
